Signaling by innate immune receptors
Neutrophil cell surface receptors and their intracellular signal transduction pathways. Krisztina Futosi, et al. Int Immunopharmacol. 2013 Nov;17(3):638-650. PMC3827506, F5

Signaling by innate immune receptors. Toll-like receptors activate IRAK family proteins through MyD88. C-type lectins signal through an ITAM-like mechanism activating Syk. NOD2 is an intracellular sensor activating the NF-κB pathway. The NLRP3 inflammasome processes pro-IL-1β and pro-IL-18 to their active form. See the text for further details.

Text mining of the figure suggests these Homo sapiens genes: SYK, TRAF6, NLRP3, NOD2, MYD88
